# Eptazocine hydrobromide (JAN)
KEGG drug D01879
Also called: Sedapain (TN)

[Properties]
- Formula: C15H21NO. HBr
- Exact mass: 311.0885
- Mol weight: 312.24

[Efficacy]
- Analgesic, Opioid receptor agonist/antagonist

[Targets]
- OPRK1

[Pathways of the targets]
- Neuroactive ligand-receptor interaction (hsa04080)

[Class]
- Neuropsychiatric agent
- DG01564  Opioid receptor agonist
- DG01562  kappa-Opioid receptor agonist
- Analgesic
- DG01984  Opioid analgesics
- DG01586  Opioid receptor antagonist

[Classification]
- Drug groups > Neuropsychiatric agent > DG01564  Opioid receptor agonist > DG01562  kappa-Opioid receptor agonist > DG01340  Eptazocine
- Drug groups > Analgesic > DG01984  Opioid analgesics > DG01340  Eptazocine
- Drug groups > Analgesic > DG01586  Opioid receptor antagonist > DG01340  Eptazocine
- Target-based classification of drugs > G Protein-coupled receptors > Rhodopsin family > Opioid > OPRK1

[Comment]
- Benzomorphan derivative
- Chemical structure group: DG01340

[Cross-references]
- CAS: 72150-17-5
- PubChem: 7848941
- ChEBI: 31553
- LigandBox: D01879
- J-GLOBAL: J358.594H
